A working model of DYT1-TDF1-AMS-MS188 pathway
Gene Regulatory Network for Tapetum Development in Arabidopsis thaliana. Dan-Dan Li, et al. Front Plant Sci. 2017;8:1559. PMC5601042, F7

A working model of DYT1-TDF1-AMS-MS188 pathway. Combined of our analysis, here we hypothesis a simple model of how different transcription factor regulate the tapetum and pollen development. TFs, transcription factors; E3, E3 ubiquitin ligases; P450s, cytochrome P450 genes; PGs, polygalacturonases.
